NECAP2 (NECAP endocytosis associated 2)
Signalling relations curated in SPIKE. Organism: Homo sapiens.

Interacts with: AP2B1 (Y2H) [PMID 16189514, 17145710]; NMI (Y2H) [PMID 16189514, 17145710]; TRAF2 (Y2H) [PMID 16189514, 17145710]; PLSCR1 (Y2H) [PMID 16189514, 17145710]